One subsystem of Ankrah2021 - Genome scale metabolic model of Drosophila gut microbe Acetobacter pomorum (BioModels MODEL2002040003), a genome-scale metabolic model of Acetobacter pomorum: 1 reaction and 1 gene.

1. Asparagine synthase (glutamine-hydrolysing), EC 6.3.5.4
   L-Aspartate + ATP + L-Glutamine + H2O -> AMP + L-Asparagine + L-Glutamate + H+ + Diphosphate  (cytoplasm)
   Genes: ApDm4_0045

Subsystem: Asparagine biosynthesis